EC 2.4.1.116: cyanidin 3-O-rutinoside 5-O-glucosyltransferase (BRENDA)
Reaction: UDP-alpha-D-glucose + cyanidin-3-O-rutinoside = UDP + cyanidin 3-O-rutinoside 5-O-beta-D-glucoside
Class: Transferases > Glycosyltransferases > Hexosyltransferases
Synonyms: cyanidin-3-rhamnosylglucoside 5-O-glucosyltransferase, glucosyltransferase, uridine diphosphoglucose-cyanidin 3-rhamnosylglucoside 5-O-, UDP-glucose:anthocyanidin 3-rhamnosylglucoside 5-O-glucosyltransferase, UDP-glucose:cyanidin-3-rhamnosyl-(1-6)-glucoside-5-O-glucosyltransferase
KEGG pathways: Anthocyanin biosynthesis
MetaCyc pathways: pelargonidin conjugates biosynthesis; rose anthocyanin biosynthesis II (via cyanidin 3-O-beta-D-glucoside); shisonin biosynthesis; superpathway of anthocyanin biosynthesis (from cyanidin and cyanidin 3-O-glucoside)

Protein:
- Silene dioica, Rosa hybrid cultivar [Kamsteeg 1978, Kamsteeg 1980, Ogata 2005]

Reaction and mechanism:
- UDP-alpha-D-glucose + cyanidin-3-O-rutinoside = UDP + cyanidin 3-O-rutinoside 5-O-beta-D-glucoside (also acts on pelargonidin-3-rutinoside, the enzyme does not catalyse the glucosylation of the 5-hydroxy group of cyanidin-3-glucoside); Silene dioica [Kamsteeg 1978]

Natural substrates and products:
- UDP-alpha-D-glucose + cyanidin 3-O-beta-D-rutinoside -> UDP + cyanidin 3-O-beta-D-rutinoside 5-O-beta-D-glucoside (biosynthetic pathway of cyanidin-3-rhamnosylglucoside-5-glucoside, enzyme activity is controlled by a single dominant gene M); Silene dioica [Kamsteeg 1978]
- UDPglucose + cyanidin-3-O-D-rhamnosyl-1,6-D-glucoside -> UDP + cyanidin-3-O-[D-rhamnosyl-1,6-D-glucoside]-5-O-D-glucoside (involved in anthocyan biosynthesis. Activity is controlled by a single dominant gene); Silene dioica [Kamsteeg 1978]

Substrates and products:
- not: ADP-glucose, enzyme can use different substrates for 5-O-glycosylation depending on the pH; Silene dioica [Kamsteeg 1978]
- anthocyanidin + UDP-D-glucose -> anthocyanidin 5-O-glucoside + UDP; Rosa hybrid cultivar [Ogata 2005]
- anthocyanidin 5-O-glucoside + UDP-D-glucose -> anthocyanidin-3,5-O-diglucoside + UDP; Rosa hybrid cultivar [Ogata 2005]
- no substrate: anthocyanidin 3-O-glucoside; products: (not stated); Rosa hybrid cultivar [Ogata 2005]
- UDP-alpha-D-glucose + anthocyanidin 3-O-beta-D-rutinoside -> UDP + anthocyanidin 3-O-beta-D-rutinoside 5-O-beta-D-glucoside (at pH 7.4, substrate specificity is pH-dependent); Silene dioica [Kamsteeg 1980]
- UDP-alpha-D-glucose + cyanidin 3-O-beta-D-rutinoside -> UDP + cyanidin 3-O-beta-D-rutinoside 5-O-beta-D-glucoside (catalyzes the transfer of the glucosyl moiety of UDP-glucose to the 5-hydroxyl group of cyanidin-3-rhamnosyl-(1?6)-glucoside); Silene dioica [Kamsteeg 1978]
- UDP-alpha-D-glucose + pelargonidin 3-O-(6-O-alpha-L-rhamnosyl)-beta-D-glucoside -> UDP + pelargonidin 3-O-(6-O-alpha-L-rhamnosyl)-beta-D-glucosyl-5-O-beta-D-glucoside; Silene dioica [Kamsteeg 1978]
- UDP-glucose + anthocyanidin-3-O-glucoside -> UDP + anthocyanidin-3,5-O-diglucoside (at pH 6.5, but not at pH 7.4, substrate specificity is pH-dependent); Silene dioica [Kamsteeg 1980]
- UDP-glucose + cyanidin-3-O-D-rhamnosyl-1,6-D-glucoside <=> UDP + cyanidin-3-O-[D-rhamnosyl-1,6-D-glucoside]-5-O-D-glucoside; Silene dioica [Kamsteeg 1978, Kamsteeg 1980]
- UDP-glucose + cyanidin-3-O-glucoside -> UDP + cyanidin-3,5-diglucoside; Silene dioica [Kamsteeg 1980]
- UDP-glucose + cyanidin-3-O-glucoside -> UDP + cyanidin-3,5-diglucoside (at a much lower rate than cyanidin-3-O-rutinoside, at pH 6.5, but not at pH 7.4, enzyme can use different substrates for 5-O-glycosylation depending on the pH); Silene dioica [Kamsteeg 1978]
- UDP-glucose + pelargonidin-3-rutinoside -> UDP + pelargonidin-3-rutinoside-5-O-beta-D-glucoside (also uses pelargonidin-3-rhamnosylglucoside, glucosylates the 5-hydroxyl group); Silene dioica [Kamsteeg 1978]
- UDPglucose + cyanidin 3-O-D-glucoside -> UDP + ? (product: depending upon pH, the enzyme catalyzes the formation of either anthocyanidin 3-rhamnosylglucoside or 3,5-diglucoside. Maximal formation of anthocyanidin 3-rhamnosylglucoside-5-gluside at pH 7.4, maximal formation of anthocyanidin 3,5-diglucoside at pH 6.5. Formation of cyanidin 3-rhamnosylglucoside-5-glucoside proceeds 5-10fold faster than the cyanidin 3,5-diglucoside formation); Silene dioica [Kamsteeg 1980]
- UDPglucose + cyanidin 3-O-D-rhamnosylglucoside -> UDP + ? (product: depending upon pH, the enzyme catalyzes the formation of either anthocyanidin 3-rhamnosylglucoside or 3,5-diglucoside. Maximal formation of anthocyanidin 3-rhamnosylglucoside-5-gluside at pH 7.4, maximal formation of anthocyanidin 3,5-diglucoside at pH 6.5); Silene dioica [Kamsteeg 1980]
- UDPglucose + cyanidin-3-O-D-rhamnosyl-1,6-D-glucoside -> UDP + cyanidin-3-O-[D-rhamnosyl-1,6-D-glucoside]-5-O-D-glucoside (no activity with ADPglucose); Silene dioica [Kamsteeg 1978]

Metals and ions:
- enzyme is stimulated by divalent metal ions; Silene dioica [Kamsteeg 1978]
- CaCl2 (1 mM, 1.6fold stimulation of glucosyl transfer to anthocyanidin-3-O-rutinoside at pH 7.4, but not of glucosyl transfer to anthocyanidin-3-O-glucoside at pH 6.5); Silene dioica [Kamsteeg 1980]
- CaCl2 (1 mM, 180% stimulation, highest stimulation); Silene dioica [Kamsteeg 1978]
- Co2+ (1 mM, stimulation); Silene dioica [Kamsteeg 1978]
- Mg2+ (1 mM, stimulation); Silene dioica [Kamsteeg 1978]
- Mn2+ (1 mM, stimulation); Silene dioica [Kamsteeg 1978]

Activators (+):
- glucosylation of cyanidin 3-glucoside at pH 6.5 is not stimulated by divalent metal ions; Silene dioica [Kamsteeg 1980]
- influence of detergents and reducing agents on enzyme activity in crude extracts; Silene dioica [Kamsteeg 1978]
- Ca2+ (1 mM CaCl2 stimulates 5-O-glucosylation of cyanidin 3-rhamnosyl-glucoside 1.6fold, pH 7.4); Silene dioica [Kamsteeg 1980]
- Ca2+ (1 mM, highest stimulation of divalent cations); Silene dioica [Kamsteeg 1978]
- Co2+ (1 mM activates); Silene dioica [Kamsteeg 1978, Kamsteeg 1980]
- Mg2+ (1 mM activates); Silene dioica [Kamsteeg 1978, Kamsteeg 1980]
- Mn2+ (1 mM activates); Silene dioica [Kamsteeg 1978, Kamsteeg 1980]
- Polyvinylpyrrolidone (soluble, required for maximal activity in crude extracts); Silene dioica [Kamsteeg 1978]

Inhibitors (-):
- EDTA (1 mM, 57% inhibition); Silene dioica [Kamsteeg 1978]
- EDTA (1 mM, pH 7.5, inhibits formation of cyanidin 3-rhamnosylglucoside-5-glucoside but has no effect on the formation of cyanidin 3,5-diglucoside at pH 6.5); Silene dioica [Kamsteeg 1980]
- Hg2+; Silene dioica [Kamsteeg 1978, Kamsteeg 1980]
- HgCl2 (0.1 mM, 95% inhibition, irreversible inhibition); Silene dioica [Kamsteeg 1978]
- N-ethylmaleimide (3 mM, 25% inhibition); Silene dioica [Kamsteeg 1978]
- NEM (3 mM, 25% inhibition, 2-mercpatoethanol or cysteine does not protect); Silene dioica [Kamsteeg 1978]
- p-chloromercuribenzoate (3 mM, 25% inhibition); Silene dioica [Kamsteeg 1978]
- PCMB (3 mM, 25% inhibition, 2-mercpatoethanol or cysteine does not protect); Silene dioica [Kamsteeg 1978]
- Zn2+; Silene dioica [Kamsteeg 1980]

KM:
- 0.5 mM for UDP-glucose (pH 7.4, 30°C); Silene dioica [Kamsteeg 1978]
- 0.5 mM for UDPglucose; Silene dioica [Kamsteeg 1980]
- 0.5 mM for UDPglucose (reaction with cyanidin 3-rhamnosylglucoside at pH 7.4); Silene dioica [Kamsteeg 1978]
- 0.59 mM for UDPglucose (reaction with + cyanidin 3-rhamnosylglucoside at pH 6.5); Silene dioica [Kamsteeg 1980]
- 0.6 mM for UDP-glucose (pH 6.5 and pH 7.4); Silene dioica [Kamsteeg 1980]
- 0.67 mM for UDPglucose (reaction with cyanidin-3-glucoside at pH 6.5); Silene dioica [Kamsteeg 1980]
- 2-3.4 mM for anthocyanidin-3-O-glucoside (pH 6.5); Silene dioica [Kamsteeg 1980]
- 23.4 mM for cyanidin-3-glucoside; Silene dioica [Kamsteeg 1980]
- 3.6 mM for anthocyanidin-3-O-rutinoside (pH 7.4); Silene dioica [Kamsteeg 1980]
- 3.6 mM for cyanidin-3-O-D-rhamnosyl-1,6-D-glucoside; Silene dioica [Kamsteeg 1978]
- 3.6 mM for cyanidin-3-O-rutinoside (pH 7.4, 30°C); Silene dioica [Kamsteeg 1978]
- 3.6 mM for cyanidin-3-rhamnosylglucoside; Silene dioica [Kamsteeg 1980]

Specific activity:
- 0.00953 µmol/min/mg; Silene dioica [Kamsteeg 1978]
- 0.00953 µmol/min/mg (pH 7.4, 30°C); Silene dioica [Kamsteeg 1978]

Source tissue:
- not in green parts of the plant; Silene dioica [Kamsteeg 1978]
- petal; Silene dioica [Kamsteeg 1978, Kamsteeg 1980]
- petal (not in green parts of the plant); Silene dioica [Kamsteeg 1978]

Molecular weight:
- 55000 Da (gel filtration); Silene dioica [Kamsteeg 1978]

pH optimum:
- 6.5 (activity with cyanidin-3-glucoside); Silene dioica [Kamsteeg 1980]
- 6.5 (glucosyl transfer to anthocyanidin-3-O-glucoside, substrate specificity is pH-dependent); Silene dioica [Kamsteeg 1980]
- 6.5 (glucosyl transfer to cyanidin-3-O-glucoside, substrate specificity is pH-dependent); Silene dioica [Kamsteeg 1978]
- 7.4; Silene dioica [Kamsteeg 1978]
- 7.4 (activity with cyanidin-3-rhamnosylglucoside); Silene dioica [Kamsteeg 1980]
- 7.4 (glucosyl transfer to anthocyanidin 3-O-rutinoside, substrate specificity is pH-dependent); Silene dioica [Kamsteeg 1980]
- 7.4 (glucosyl transfer to cyanidin-3-O-rutinoside and pelargonidin-3-rutinoside, substrate specificity is pH-dependent); Silene dioica [Kamsteeg 1978]

pH range:
- 6-7.3 (pH 6.0: about 80% of maximal activity, pH 7.3: about 50% of half-maximal activity, reaction with cyanidin 3-glucoside); Silene dioica [Kamsteeg 1980]
- 6.9-8.8 (about 50% of maximal activity at pH 6.9 and at pH 8.8); Silene dioica [Kamsteeg 1978]
- 6.9-8.8 (half-maximum velocities at pH 6.9 and 8.8, cyanidin-3-O-rutinoside as substrate); Silene dioica [Kamsteeg 1978]
- 7-8.5 (about half-maximal activity at pH 7 and 8.5, reaction with cyanidin-3-rhamnosylglucoside); Silene dioica [Kamsteeg 1980]

Temperature optimum:
- 30 °C (assay at); Silene dioica [Kamsteeg 1978]

pH stability:
- 7.6 (30 min, stable below); Silene dioica [Kamsteeg 1980]
- 8 (30 min, about 10% loss of activity); Silene dioica [Kamsteeg 1980]
- 8.5 (30 min, about 40% loss of activity); Silene dioica [Kamsteeg 1980]

Stability:
- repeated freeze-thawing inactivates; Silene dioica [Kamsteeg 1978]
- repeated freezing and thawing leads to a rapid decline in activity; Silene dioica [Kamsteeg 1978]

Storage:
- -20°C, about 60-80% loss of activity within 3 months; Silene dioica [Kamsteeg 1978]
- -20°C, concentrated enzyme preparation, 3 months, 60-80% loss of activity; Silene dioica [Kamsteeg 1978]

Purification:
- 79.4fold; Silene dioica [Kamsteeg 1978]
- partial; Silene dioica [Kamsteeg 1978]

Names used:
- UDP-glucose:anthocyanidin 3-rhamnosylglucoside 5-O-glucosyltransferase; Silene dioica [Kamsteeg 1980]
- UDP-glucose:cyanidin-3-rhamnosyl-(1-6)-glucoside-5-O-glucosyltransferase; Silene dioica [Kamsteeg 1978]

Organism:
- enzyme has activity of both EC 2.4.1.115 and EC 2.4.1.116; Rosa hybrid cultivar [Ogata 2005]

References:
[Kamsteeg 1978] Kamsteeg, J.; van Brederode, J.; van Nigtevecht, G. Identification, properties, and genetic control of UDP-glucose: cyanidin-3-rhamnosyl-(1 -6)-glucoside-5-O-glucosyltransferase isolated from petals of the red campion (Silene dioica) (1978), Biochem. Genet., 16, 1059-1071.
[Kamsteeg 1980] Kamsteeg, J.; van Brederode, J.; van Nigtevecht, G. The pH-dependent substrate specificity of UDP-glucose: anthocyandin 3-rhamnosylglucoside, 5-O-glucosyltransferase in petals of Silene dioica: the formation of anthocyanidin 3,5-diglucosides (1980), Z. Pflanzenphysiol., 96, 87-93.
[Ogata 2005] Ogata, J.; Kanno, Y.; Itoh, Y.; Tsugawa, H.; Suzuki, M. Plant biochemistry: Anthocyanin biosynthesis in roses (2005), Nature, 435, 757-758.